An enzyme

Reactions in KEGG
  2 (R)-Torosachrysone + Hydrogen peroxide <=> Phlegmacin + 2 H2O (R13491)

The enzyme described above: torosachrysone 7,10'-coupling peroxygenase
EC 1.11.2.7
Also called: UPO1

Orthologs
  torosachrysone 7,10'-coupling peroxygenase (UPO1, K28376)
